Curated chemical-gene interactions, Comparative Toxicogenomics Database
Organism: organism not stated

Interactions in context:
- the compound binds to and results in decreased activity of ADRB1 protein (PMID 14764656)

Compound: Bisoprolol (MeSH D017298)
